MNXR199100: beta-D-glucosyl-N-acylsphingosine glycohydrolase (configuration-retaining)

Reaction: N-Acylsphingosine + beta-D-glucose = Glucosylceramide + H2O
Not balanced or not checked.
Compounds:
- N-Acylsphingosine (MNXM1105908; keggC:C00195), C19H36NO3*, charge 0, SMILES [*]C(=O)N[C@@H](CO)[C@H](O)/C=C/CCCCCCCCCCCCC
- beta-D-glucose (MNXM1364060; chebi:15903), C6H12O6, charge 0, SMILES OC[C@H]1O[C@@H](O)[C@H](O)[C@@H](O)[C@@H]1O
- Glucosylceramide (MNXM1371167; keggC:C01190), C25H46NO8*, charge 0, SMILES [*]C(=O)N[C@@H](CO[C@@H]1O[C@H](CO)[C@@H](O)[C@H](O)[C@H]1O)[C@H](O)/C=C/CCCCCCCCCCCCC
- H2O (WATER; mnx:WATER), H2O, charge 0, SMILES [H]O[H]
EC numbers: 3.2.1.62 (glycosylceramidase)

The same reaction in each source database:
- KEGG R12969 (beta-D-glucosyl-N-acylsphingosine glycohydrolase (configuration-retaining)): Glucosylceramide + H2O <=> N-Acylsphingosine + beta-D-Glucose
